(+)-6-exo-Hydroxycamphor
KEGG compound C20322

[Properties]
Formula: C10H16O2
Exact mass: 168.1150
Mol weight: 168.23

[Reactions]
(+)-Camphor + NADPH + H+ + Oxygen <=> (+)-6-exo-Hydroxycamphor + NADP+ + H2O (R10045, EC 1.14.13.161)
(+)-6-exo-Hydroxycamphor <=> Bornane-2,6-dione (R13095)

[Pathways]
Pinene, camphor and geraniol degradation (map00907)

[Cross-references]
PubChem: 163312060
